Biotinidase Deficiency
Source: PathBank, through Pathway Commons. Organism: Homo sapiens.
Genes (3): BTD, HLCS, SPCS1
Small molecules (4): L-lysine; biocytin; biotin; biotinyl-5'-AMP
The pairs below are inferred automatically from reactions and complexes. Any citations are for those, not for the pair itself.

Binary relations derived from the pathway's reactions:
biotin is consumed under control of HLCS [PMID 7732023, 7842009, 8817339, 9630604, 10190325, 10677481 and 9 more].
biocytin is consumed under control of BTD [PMID 5867120, 6883721, 7509806, 7550325, 7758201, 8001986 and 8 more].
biotinyl-5'-AMP is consumed under control of HLCS.
biotin is used to produce biotinyl-5'-AMP [PMID 7842009, 12459313].
biocytin is used to produce biotin [PMID 5867120, 6883721, 7509806, 7758201, 8001986, 8593541 and 4 more]; L-lysine.
BTD controls production of biotin [PMID 5867120, 6883721, 7509806, 7758201, 8001986, 8593541 and 4 more]; L-lysine.
HLCS controls production of biotinyl-5'-AMP [PMID 7842009, 12459313].
SPCS1 controls production of biocytin.